# Miserotoxin
KEGG compound C08507

## Properties
* Formula: C9H17NO8
* Exact mass: 267.0954
* Mol weight: 267.23

## Cross-references
* CAS: 24502-76-9
* PubChem: 10700
* KNApSAcK: C00001547
* NIKKAJI: J16.678B
